Automatic matches of the figure's words to Homo sapiens gene names (unchecked): CDC42, SRC, SS3
Automatic matches of the figure's words to Mus musculus gene names (unchecked): Cdc42, Src, Wap

Caption: Schematic model for Nogo‐B‐induced tumor angiogenesis. In response to hypoxia, expression of Nogo‐B is transcriptionally activated by hypoxia inducible factor‐1 (HIF‐1) similarly to vascular endothelial growth factor (VEGF). Activator protein‐1 (AP‐1), comprising c‐Fos, also activates the transcription of VEGF and Nogo‐B. Both overexpressed VEGF and Nogo‐B are secreted into the extracellular microenvironment (ECM). Through binding with VEGF receptor (VEGFR), VEGF could activate multiple intracellular signaling pathways (including FAK, PLC‐γ/Ras, and PI3K/Akt) to regulate endothelial cell proliferation in addition to migration and adhesion. Furthermore, through binding integrin αvβ3 and activating the FAK pathway or through binding Nogo‐B receptor (NgBR), Nogo‐B regulates endothelial cell adhesion and migration without affecting cell proliferation, thereby promoting tumor angiogenesis
Paper: Upregulation of Nogo‐B by hypoxia inducible factor‐1 and activator protein‐1 in hepatocellular carcinoma. Dingding Han, et al. Cancer Sci. 2021 Jul;112(7):2728-2738. PMC8253276, F6
Pathway figure: Upregulation of Nogo‐B by hypoxia inducible factor‐1 and activator protein‐1 in hepatocellular carcinoma
